Possible Homo sapiens genes, matched automatically to the figure's text: BDNF, LRP5, NGF, KEAP1, STAT3, AXIN1, CTNNB1, APC

Caption: Potential signaling pathways of UA-mediated antioxidative stress and anti-neuroinflammation in neurodegenerative diseases. To elucidate the mechanisms of UA-mediated antioxidative stress and anti-neuroinflammation, further investigation is required into the impact of UA on key signaling pathways implicated in neurodegenerative diseases, such as Il6/STAT3, Akt/GSK3β, and Wnt/β-catenin, along with neurotrophins like BDNF/TrkB and NGF/TrkA. These signaling pathways have demonstrated roles in regulating oxidative stress and neuroinflammation in various neurological disorders. BDNF, brain-derived neurotrophic factor; NGF, nerve growth factor
Paper: Targeting uric acid: a promising intervention against oxidative stress and neuroinflammation in neurodegenerative diseases. Lin Xu, et al. Cell Commun Signal. 2025;23(NA). PMC11699683, F5
Pathway figure: Signaling pathways of UA-mediated antioxidative stress and anti-neuroinflammation in neurodegenerative diseases
